Ortholog: 2,5-diketo-D-gluconate reductase B
KEGG ortholog K06222
Symbol: dkgB
EC: 1.1.1.346

Genes in model organisms
* Escherichia coli K-12 MG1655: dkgB
* Pseudomonas aeruginosa PAO1: PA4167
